Protein: SPTBN1 (spectrin beta, non-erythrocytic 1)
Species: Homo sapiens
Database: PhosphoSitePlus regulatory sites
Protein type: Cytoskeletal; Motility/polarity/chemotaxis
UniProt: Q01082

Modified sites with a known effect (1):
- T2159 phosphorylation: NGATEQRtSSKESSP | function: molecular association, regulation | protein binding: SPTAN1 (disrupted) | note: increases in PC12 cells during neurite formation | PMID 17088250
